Oxidative phosphorylation in Homo sapiens
Subsystem of Human-GEM, a genome-scale metabolic model of Homo sapiens. It holds 10 reactions and 100 genes.

reaction | equation | compartment | EC | gene rule | PMID
MAR03975: diphosphate phosphohydrolase | H2O + PPi → H+ + 2 Pi | endoplasmic reticulum | 3.6.1.1 | LHPP or PPA2 or PPA1 | 10542310, 16300924
MAR03977: diphosphate phosphohydrolase | H2O + PPi → H+ + 2 Pi | cytosol | 3.6.1.1 | LHPP or PPA2 or PPA1 | 10542310, 16300924
MAR03979: diphosphate phosphohydrolase | H2O + PPi → H+ + 2 Pi | peroxisome | 3.6.1.1 | LHPP or PPA2 or PPA1 | 10542310, 16300924
MAR06911: electron-transferring-flavoprotein dehydrogenase (ubiquinone) | FADH2 + ubiquinone ⇌ FAD + ubiquinol | mitochondria | 1.5.5.1 | ETFB and ETFA and ETFDH | 34428349
MAR06912: diphosphate phosphohydrolase | H2O + PPi → H+ + 2 Pi | mitochondria | 3.6.1.1 | LHPP or PPA2 or PPA1 | 10542310, 16300924
MAR06916: ATP phosphohydrolase | ADP [mitochondria] + 3 H+ [inner mitochondria] + Pi [mitochondria] → ATP [mitochondria] + 2 H+ [mitochondria] + H2O [mitochondria] | several | 7.1.2.2 | ATP5F1D and ATP5F1B and ATP5PB and ATP5F1E and ATP5MC2 and ATP5F1A and ATP5MC3 and ATP5PF and ATP5MJ and ATP5MC1 and ATP5F1C and ATP5MG and ATP5PD and ATP5ME and ATP5MK and MT-ATP6 and MT-ATP8 and ATP5MF and ATP5PO and ATP5MGL and ATP5F1EP2 | 2687158
MAR06921: NADH:ubiquinone oxidoreductase | 5 H+ [mitochondria] + NADH [mitochondria] + ubiquinone [mitochondria] → 4 H+ [inner mitochondria] + NAD+ [mitochondria] + ubiquinol [mitochondria] | several | 7.1.1.2 | NDUFAB1 and NDUFS1 and NDUFB4 and NDUFB2 and NDUFB7 and NDUFC1 and NDUFS8 and NDUFS7 and NDUFB3 and NDUFA8 and NDUFA1 and NDUFA5 and NDUFA10 and NDUFA2 and NDUFB5 and NDUFA9 and NDUFB10 and NDUFS6 and NDUFB11 and NDUFB9 and NDUFC2 and NDUFS2 and NDUFV3 and NDUFS4 and NDUFB6 and NDUFB8 and NDUFV1 and NDUFS5 and NDUFA3 and NDUFA11 and NDUFV2 and NDUFB1 and NDUFA12 and NDUFA6 and NDUFA13 and MT-ND6 and MT-ND2 and MT-ND5 and MT-ND3 and MT-ND4 and MT-ND1 and MT-ND4L and NDUFS3 and NDUFA7 | 27626371, 12611891
MAR06914: ferrocytochrome-c:oxygen oxidoreductase | 4 ferrocytochrome C [mitochondria] + 8 H+ [mitochondria] + O2 [mitochondria] → 4 ferricytochrome C [mitochondria] + 4 H+ [inner mitochondria] + 2 H2O [mitochondria] | several | 7.1.1.9 | MT-CO1 and MT-CO2 and MT-CO3 and (COX4I1 or COX4I2) and COX5A and COX5B and (COX6A1 or COX6A2) and (COX6B1 or COX6B2) and COX6C and (COX7A1 or COX7A2) and COX7B and COX7B2 and COX7C and COX8A and COXFA4 | 3030416
MAR06918: ubiquinol:ferricytochrome-c oxidoreductase | 2 ferricytochrome C [mitochondria] + 2 H+ [mitochondria] + ubiquinol [mitochondria] → 2 ferrocytochrome C [mitochondria] + 4 H+ [inner mitochondria] + ubiquinone [mitochondria] | several | 7.1.1.8 | UQCRC1 and UQCR11 and UQCRC2 and UQCRB and UQCRQ and UQCRFS1 and UQCRH and CYC1 and UQCR10 and MT-CYB | 459885
MAR13081: CYOOm3i | 4 ferrocytochrome C [mitochondria] + 7.92 H+ [mitochondria] + O2 [mitochondria] → 4 ferricytochrome C [mitochondria] + 4 H+ [inner mitochondria] + 1.96 H2O [mitochondria] + 0.02 O2- [mitochondria] | several | 7.1.1.9 | MT-CO1 and MT-CO2 and MT-CO3 and (COX4I1 or COX4I2) and COX5A and COX5B and (COX6A1 or COX6A2) and (COX6B1 or COX6B2) and COX6C and (COX7A1 or COX7A2) and COX7B and COX7B2 and COX7C and COX8A and COXFA4 | - Closed in the default model.

Genes: LHPP, PPA2, PPA1, ETFB, ETFA, ETFDH, MT-CO1, MT-CO2, MT-CO3, COX4I1, COX4I2, COX5A, COX5B, COX6A1, COX6A2, COX6B1, COX6B2, COX6C, COX7A1, COX7A2, COX7B, COX7B2, COX7C, COX8A, COXFA4, ATP5F1D, ATP5F1B, ATP5PB, ATP5F1E, ATP5MC2, ATP5F1A, ATP5MC3, ATP5PF, ATP5MJ, ATP5MC1, ATP5F1C, ATP5MG, ATP5PD, ATP5ME, ATP5MK, MT-ATP6, MT-ATP8, ATP5MF, ATP5PO, ATP5MGL, ATP5F1EP2, UQCRC1, UQCR11, UQCRC2, UQCRB, UQCRQ, UQCRFS1, UQCRH, CYC1, UQCR10, MT-CYB, NDUFAB1, NDUFS1, NDUFB4, NDUFB2, NDUFB7, NDUFC1, NDUFS8, NDUFS7, NDUFB3, NDUFA8, NDUFA1, NDUFA5, NDUFA10, NDUFA2, NDUFB5, NDUFA9, NDUFB10, NDUFS6, NDUFB11, NDUFB9, NDUFC2, NDUFS2, NDUFV3, NDUFS4, NDUFB6, NDUFB8, NDUFV1, NDUFS5, NDUFA3, NDUFA11, NDUFV2, NDUFB1, NDUFA12, NDUFA6, NDUFA13, MT-ND6, MT-ND2, MT-ND5, MT-ND3, MT-ND4, MT-ND1, MT-ND4L, NDUFS3, NDUFA7